# (Man)7
KEGG glycan G05831

[Properties]
- Mass: 1153
- Composition: (Man)7

[Cross-references]
- CCSD
- GlyTouCan: G73115BS
- JCGGDB: JCGG-STR011956
